bisphenol A (part 6 of 7)
Danio rerio, Comparative Toxicogenomics Database, MeSH C006780

- [nonylphenol co-treated with bisphenol A] results in decreased expression of TRAF6 mRNA (PMID 23606268)
- bisphenol A inhibits the reaction [Triiodothyronine results in increased expression of TSHB mRNA] (PMID 21684237)
- [bisphenol A co-treated with Polystyrenes] results in increased expression of TUBA1B mRNA (PMID 28793400)
- UGT1A1 protein results in increased glucuronidation of bisphenol A (PMID 24728488)
- UGT1A7 protein results in increased glucuronidation of bisphenol A (PMID 24728488)
- UGT1B1 protein results in increased glucuronidation of bisphenol A (PMID 24728488)
- [bisphenol A co-treated with nonylphenol] results in increased expression of VTG1 mRNA (PMID 30677730)
- [Estradiol co-treated with bisphenol A] results in increased expression of VTG1 mRNA (PMID 30677730)
- [Ketoconazole co-treated with bisphenol A] results in increased expression of VTG1 mRNA (PMID 31352099)

Effects on cell and tissue processes:
- bisphenol A results in increased acetylcholinesterase activity, in Embryo, Nonmammalian (PMID 37741213)
- bisphenol A results in increased acid phosphatase activity, in Liver (PMID 31352104)
- bisphenol A results in increased activation of protein kinase C activity, in Testis (PMID 32563953)
- [bisphenol A co-treated with nonylphenol] results in decreased alkaline phosphatase activity, in Embryonic Structures (PMID 21805498)
- bisphenol A results in decreased alkaline phosphatase activity, in Embryonic Structures (PMID 21805498)
- bisphenol A results in increased alkaline phosphatase activity, in Liver (PMID 31352104)
- bisphenol A affects amino acid metabolic process (PMID 34743883)
- bisphenol A affects amino acid metabolic process, in Tissues (PMID 36152365)
- [bisphenol A affects amino acid metabolic process] which affects the abundance of Aspartic Acid, in Tissues (PMID 36152365)
- [bisphenol A affects amino acid metabolic process] which affects the abundance of Creatinine, in Tissues (PMID 36152365)
- [bisphenol A affects amino acid metabolic process] which affects the abundance of Glycine, in Tissues (PMID 36152365)
- [bisphenol A affects amino acid metabolic process] which affects the abundance of Leucine, in Tissues (PMID 36152365)
- [bisphenol A affects amino acid metabolic process] which affects the abundance of Phenylalanine, in Tissues (PMID 36152365)
- [bisphenol A affects amino acid metabolic process] which results in increased abundance of Serine, in Tissues (PMID 36152365)
- [bisphenol A affects amino acid metabolic process] which results in increased abundance of Threonine, in Tissues (PMID 36152365)
- graphene oxide affects the reaction [bisphenol A affects amino acid metabolic process] (PMID 34743883)
- bisphenol A results in decreased anatomical structure regression, in Yolk Sac, Embryo, Nonmammalian (PMID 30248606)
- [azo rubin S co-treated with bisphenol A] results in increased apoptotic process, in Embryo, Nonmammalian (PMID 38992409)
- bisphenol A results in increased apoptotic process, in Testis (PMID 30818116)
- bisphenol A results in increased apoptotic process, in Testis, Spermatocytes (PMID 34775058)
- bisphenol A results in increased apoptotic process, in Testis, Cells, Cultured (PMID 30818116)
- bisphenol A results in increased apoptotic process, in Testis, Spermatozoa (PMID 30818116)
- bisphenol A results in increased apoptotic process, in Embryo, Nonmammalian, Head (PMID 36126548)
- bisphenol A results in increased apoptotic process, in Embryo, Nonmammalian, Abdomen (PMID 36106391)
- bisphenol A results in increased apoptotic process, in Embryo, Nonmammalian (PMID 38992409)
- bisphenol A results in increased apoptotic process (PMID 37394128)
- bisphenol A results in decreased axon extension, in Motor Neurons, Axons (PMID 29559645)
- bisphenol A affects blood circulation, in Embryonic Structures, Blood (PMID 24992288)
- bisphenol A affects blood coagulation, in Embryonic Structures, Blood (PMID 24992288)
- bisphenol A results in increased blood coagulation, in Embryo, Nonmammalian (PMID 36126548)
- bisphenol A affects bone development, in Embryo, Nonmammalian, Skull (PMID 36126548)
- bisphenol A inhibits the reaction [beta-glycerophosphoric acid results in increased bone development], in Spine (PMID 35780740)
- bisphenol A results in decreased bone development, in Spine (PMID 35780740)
- SR 3335 inhibits the reaction [bisphenol A results in decreased bone development], in Spine (PMID 35780740)
- bisphenol A results in decreased calcium ion transport from cytosol to endoplasmic reticulum, in Testis, Endoplasmic Reticulum (PMID 32563953)
- bisphenol A results in increased cAMP biosynthetic process, in Oocytes (PMID 26490843)
- bisphenol A affects carbohydrate metabolic process (PMID 34743883)
- bisphenol A affects carbohydrate metabolic process, in Tissues (PMID 36152365)
- [bisphenol A affects carbohydrate metabolic process] which affects the abundance of Arabinose, in Tissues (PMID 36152365)
- [bisphenol A affects carbohydrate metabolic process] which affects the abundance of D-altrose, in Tissues (PMID 36152365)
- [bisphenol A affects carbohydrate metabolic process] which affects the abundance of L-talo-gamma-lactone, in Tissues (PMID 36152365)
- [bisphenol A affects carbohydrate metabolic process] which affects the abundance of Sucrose, in Tissues (PMID 36152365)
- graphene oxide affects the reaction [bisphenol A affects carbohydrate metabolic process] (PMID 34743883)
- bisphenol A affects cardiac chamber ballooning, in Embryo, Nonmammalian, Heart (PMID 31126002)
- bisphenol A affects cartilage development, in Embryo, Nonmammalian, Pharynx, Facial Muscles (PMID 33548570)
- bisphenol A affects cartilage development, in Embryo, Nonmammalian, Cartilage (PMID 33940192)
- Flutamide inhibits the reaction [bisphenol A affects cartilage development], in Embryo, Nonmammalian, Pharynx, Facial Muscles (PMID 33548570)
- bisphenol A affects cartilage morphogenesis, in Embryo, Nonmammalian, Face (PMID 36126548)
- bisphenol A affects cartilage morphogenesis, in Pharynx (PMID 32208220)
- bisphenol A results in increased cell death, in Hair, Cells (PMID 25556122)
- bisphenol A results in increased cell death, in Embryo, Nonmammalian (PMID 31442592)
- bisphenol A results in increased cell death, in Liver, Cell Line (PMID 31442592)
- Glutathione inhibits the reaction [bisphenol A results in increased cell death], in Hair, Cells (PMID 25556122)
- NOS1 protein inhibits the reaction [bisphenol A results in increased cell death], in Hair, Cells (PMID 25556122)
- [bisphenol A co-treated with bisphenol AF] results in decreased cellular metabolic process, in Embryo, Nonmammalian (PMID 37418940)
- [bisphenol A co-treated with bisphenol B co-treated with bisphenol AF co-treated with bisphenol F] results in decreased cellular metabolic process, in Embryo, Nonmammalian (PMID 37418940)
- [bisphenol A co-treated with bisphenol B] results in decreased cellular metabolic process, in Embryo, Nonmammalian (PMID 37418940)
- [bisphenol A co-treated with bisphenol F] results in decreased cellular metabolic process, in Embryo, Nonmammalian (PMID 37418940)
- bisphenol A results in decreased cellular metabolic process, in Liver, Cell Line (PMID 33993092)
- bisphenol A results in decreased cellular metabolic process, in Embryo, Nonmammalian (PMID 37418940)
- bisphenol A results in decreased central nervous system neuron development, in Embryo, Nonmammalian, Central Nervous System, Neurons (PMID 40466997)
- bisphenol A results in decreased cholesterol biosynthetic process, in Liver (PMID 31352104)
- bisphenol A affects cholesterol metabolic process, in Testis (PMID 34775058)
- [bisphenol A affects cholesterol metabolic process] which results in decreased abundance of Cholesterol, in Testis (PMID 34775058)
- [bisphenol A affects cholesterol metabolic process] which results in increased abundance of Cholesterol, in Liver (PMID 32143076)
- [bisphenol A affects cholesterol metabolic process] which results in increased abundance of Cholesterol, in Embryo, Nonmammalian (PMID 36106391)
- [bisphenol A affects cholesterol metabolic process] which results in increased abundance of Cholesterol (PMID 34743883)
- graphene oxide promotes the reaction [[bisphenol A affects cholesterol metabolic process] which results in increased abundance of Cholesterol] (PMID 34743883)
- bisphenol A affects cranial skeletal system development, in Embryo, Nonmammalian, Skull (PMID 36126548)
- [azo rubin S co-treated with bisphenol A] results in increased detection of oxidative stress, in Embryo, Nonmammalian (PMID 38992409)
- [[azo rubin S co-treated with bisphenol A] results in increased detection of oxidative stress] which results in increased abundance of Malondialdehyde, in Embryo, Nonmammalian (PMID 38992409)
- [[azo rubin S co-treated with bisphenol A] results in increased detection of oxidative stress] which results in increased abundance of Nitric Oxide, in Embryo, Nonmammalian (PMID 38992409)
- bisphenol A results in increased detection of oxidative stress, in Embryo, Nonmammalian (PMID 38992409)
- [bisphenol A results in increased detection of oxidative stress] which results in increased abundance of Malondialdehyde, in Embryo, Nonmammalian (PMID 38992409)
- [bisphenol A results in increased detection of oxidative stress] which results in increased abundance of Nitric Oxide, in Embryo, Nonmammalian (PMID 38992409)
- [azo rubin S co-treated with bisphenol A] affects developmental process, in Embryo, Nonmammalian (PMID 38992409)
- [[azo rubin S co-treated with bisphenol A] affects developmental process] which affects heart development, in Embryo, Nonmammalian, Heart (PMID 38992409)
- [[azo rubin S co-treated with bisphenol A] affects developmental process] which affects skeletal system development, in Embryo, Nonmammalian, Spine (PMID 38992409)
- [[azo rubin S co-treated with bisphenol A] affects developmental process] which affects skeletal system development, in Embryo, Nonmammalian, Tail (PMID 38992409)
- bisphenol A affects developmental process, in Cell Nucleus (PMID 33370691)
- bisphenol A affects developmental process, in Muscles (PMID 33370691)
- bisphenol A affects developmental process, in Erythrocytes (PMID 33370691)
- bisphenol A affects developmental process, in Embryo, Nonmammalian (PMID 38992409)
- [bisphenol A affects developmental process] which affects heart development, in Embryo, Nonmammalian, Heart (PMID 38992409)
- [bisphenol A affects developmental process] which affects skeletal system development, in Embryo, Nonmammalian, Spine (PMID 38992409)
- [bisphenol A affects developmental process] which affects skeletal system development, in Embryo, Nonmammalian, Tail (PMID 38992409)
- graphene oxide inhibits the reaction [bisphenol A affects developmental process], in Muscles (PMID 33370691)
- graphene oxide inhibits the reaction [bisphenol A affects developmental process], in Cell Nucleus (PMID 33370691)
- bisphenol A analog results in increased DNA-binding transcription factor activity, in Heart (PMID 36195136)
- bisphenol A results in increased DNA-binding transcription factor activity, in Liver (PMID 36195136)
- bisphenol A results in increased DNA-binding transcription factor activity, in Heart (PMID 36195136)
- bisphenol A results in decreased DNA methylation on cytosine, in Ovary (PMID 27101439)
- bisphenol A results in decreased DNA methylation on cytosine, in Testis (PMID 27101439)
- bisphenol A results in increased DNA methylation on cytosine, in Testis (PMID 30818116)
- [bisphenol A co-treated with Polystyrenes] results in increased dopamine biosynthetic process, in Head (PMID 28793400)
- bisphenol A affects embryo development, in Embryo, Nonmammalian (PMID 32143076, 36126548, 36805134)
- bisphenol A affects embryo development, in Embryo, Nonmammalian, Skull, Cartilage (PMID 37689172)
- [bisphenol A affects embryo development] which affects embryonic body morphogenesis, in Embryo, Nonmammalian, Body Regions (PMID 36805134)
- [bisphenol A affects embryo development] which affects heart development, in Embryo, Nonmammalian, Heart (PMID 36805134)
- [bisphenol A affects embryo development] which results in decreased swim bladder inflation, in Embryo, Nonmammalian (PMID 36805134)
- [bisphenol A affects embryo development] which results in decreased swim bladder inflation, in Embryo, Nonmammalian, Air Sacs (PMID 38860666)
- bisphenol A results in decreased embryo development, in Embryo, Nonmammalian (PMID 30248606)
- bisphenol A affects embryonic body morphogenesis, in Body Regions (PMID 27107150)
- bisphenol A affects embryonic body morphogenesis, in Embryo, Nonmammalian, Body Regions (PMID 33548570, 36805134)
- bisphenol A affects embryonic body morphogenesis, in Embryo, Nonmammalian, Head (PMID 33548570)
- [bisphenol A co-treated with Diethylhexyl Phthalate co-treated with nonylphenol co-treated with fucosterol] affects embryonic body morphogenesis, in Body Regions (PMID 27107150)
- bisphenol A results in decreased embryonic camera-type eye morphogenesis, in Eye, Embryo, Nonmammalian (PMID 30248606)
- bisphenol A affects embryonic heart tube elongation, in Embryo, Nonmammalian, Heart (PMID 31126002)
- bisphenol A affects estrogen biosynthetic process, in Plasma (PMID 28765074, 31352099)
- [bisphenol A affects estrogen biosynthetic process] which affects the abundance of Estradiol, in Plasma (PMID 31352099)
- [Ketoconazole co-treated with bisphenol A] affects estrogen biosynthetic process, in Plasma (PMID 31352099)
- [[Ketoconazole co-treated with bisphenol A] affects estrogen biosynthetic process] which affects the abundance of Estradiol, in Plasma (PMID 31352099)
- bisphenol A affects estrogen metabolic process, in Ovary (PMID 33940192)
- [bisphenol A affects estrogen metabolic process] which results in increased abundance of Estradiol, in Ovary (PMID 33940192)
- [bisphenol A results in decreased memory] which results in decreased exploration behavior (PMID 34808222)
- Fulvestrant inhibits the reaction [[bisphenol A results in decreased memory] which results in decreased exploration behavior] (PMID 34808222)
- bisphenol A results in increased fatty acid biosynthetic process, in Liver (PMID 31352104)
- [bisphenol A results in increased fatty acid biosynthetic process] which results in increased abundance of Fatty Acids, Nonesterified, in Liver (PMID 31352104)
- bisphenol A results in increased fatty acid derivative metabolic process, in Liver (PMID 29689525)
- bisphenol A results in increased fatty acid derivative metabolic process, in Brain (PMID 29689525)
- [bisphenol A results in increased fatty acid derivative metabolic process] which results in decreased abundance of glyceryl 2-arachidonate, in Brain (PMID 29689525)
- [bisphenol A results in increased fatty acid derivative metabolic process] which results in decreased abundance of palmidrol, in Brain (PMID 29689525)
- [bisphenol A results in increased fatty acid derivative metabolic process] which results in increased abundance of anandamide, in Liver (PMID 29689525)
- [bisphenol A results in increased fatty acid derivative metabolic process] which results in increased abundance of anandamide, in Brain (PMID 29689525)
- [bisphenol A results in increased fatty acid derivative metabolic process] which results in increased abundance of N-oleoylethanolamine, in Liver (PMID 29689525)
- bisphenol A affects feeding behavior, in Embryo, Nonmammalian, Yolk Sac (PMID 38860666)
- bisphenol A affects female gonad development, in Ovary (PMID 39216304)
- [bisphenol A affects female gonad development] which affects ovarian follicle atresia, in Ovary (PMID 39216304)
- Luteolin affects the reaction [[bisphenol A affects female gonad development] which affects ovarian follicle atresia], in Ovary (PMID 39216304)
- bisphenol A results in decreased fertilization, in Embryo, Nonmammalian (PMID 30818116)
- bisphenol A results in decreased germ cell migration, in Embryo, Nonmammalian (PMID 31349731)
- [bisphenol A affects glucose homeostasis] which results in increased abundance of Glucose, in Embryo, Nonmammalian (PMID 33471154)
- bisphenol A results in decreased glucose import, in Embryo, Nonmammalian (PMID 36106391)
- [bisphenol A affects glucose metabolic process] which results in increased abundance of Glucose, in Embryo, Nonmammalian (PMID 36106391)
- bisphenol A results in decreased glutamate metabolic process (PMID 40466997)
- [bisphenol A co-treated with nonylphenol] results in decreased glutathione biosynthetic process, in Embryonic Structures (PMID 21805498)
- bisphenol A results in decreased glutathione biosynthetic process, in Embryonic Structures (PMID 21805498)
- [azo rubin S co-treated with bisphenol A] affects glutathione metabolic process, in Embryo, Nonmammalian (PMID 38992409)
- [[azo rubin S co-treated with bisphenol A] affects glutathione metabolic process] which results in decreased abundance of Glutathione, in Embryo, Nonmammalian (PMID 38992409)
- bisphenol A affects glutathione metabolic process, in Embryo, Nonmammalian (PMID 38992409)
- [bisphenol A affects glutathione metabolic process] which results in decreased abundance of Glutathione, in Embryo, Nonmammalian (PMID 36106391, 38992409)
- [bisphenol A co-treated with nonylphenol] results in decreased glutathione peroxidase activity, in Embryonic Structures (PMID 21805498)
- bisphenol A results in decreased glutathione peroxidase activity, in Embryonic Structures (PMID 21805498)
- [bisphenol A co-treated with nonylphenol] results in decreased glutathione transferase activity, in Embryonic Structures (PMID 21805498)
- bisphenol A results in decreased glutathione transferase activity, in Embryonic Structures (PMID 21805498)
- bisphenol A results in decreased glutathione transferase activity, in Embryo, Nonmammalian (PMID 36106391)
- bisphenol A affects glycogen metabolic process, in Testis (PMID 34775058)
- [bisphenol A affects glycogen metabolic process] which results in decreased abundance of Glycogen, in Testis (PMID 34775058)
- bisphenol A results in increased growth involved in heart morphogenesis, in Heart (PMID 27107150)
- 4-(2-phenyl-5,7-bis(trifluoromethyl)pyrazolo(1,5-a)pyrimidin-3-yl)phenol inhibits the reaction [bisphenol A affects growth plate cartilage chondrocyte development], in Embryo, Nonmammalian, Facial Bones (PMID 33548570)
- bisphenol A affects growth plate cartilage chondrocyte development, in Embryo, Nonmammalian, Facial Bones (PMID 33548570)
- Fulvestrant inhibits the reaction [bisphenol A affects growth plate cartilage chondrocyte development], in Embryo, Nonmammalian, Facial Bones (PMID 33548570)
- bisphenol A results in increased H3K27me3 modified histone binding, in Embryo, Nonmammalian (PMID 37752410)
- [bisphenol A results in increased H3K27me3 modified histone binding] which binds to OTOP1 promoter, in Embryo, Nonmammalian (PMID 37752410)
- [bisphenol A results in increased H3K27me3 modified histone binding] which binds to STM promoter, in Embryo, Nonmammalian (PMID 37752410)
- [azo rubin S co-treated with bisphenol A] results in decreased hatching, in Embryo, Nonmammalian (PMID 38992409)
- bisphenol A affects hatching, in Embryo, Nonmammalian (PMID 30818116, 32208220, 33940192)
- bisphenol A results in decreased hatching, in Embryo, Nonmammalian (PMID 26712470, 30248606, 30639807)
- bisphenol A results in decreased hatching, in Zygote (PMID 35835282)
- bisphenol A results in decreased hatching, in Chorion (PMID 37741213)
- bisphenol A results in increased hatching, in Embryo, Nonmammalian (PMID 29195089)
- bisphenol A affects head development, in Embryo, Nonmammalian, Head (PMID 36805134)
- [bisphenol A co-treated with Diethylhexyl Phthalate co-treated with nonylphenol co-treated with fucosterol] affects head morphogenesis, in Head (PMID 27107150)
- [[azo rubin S co-treated with bisphenol A] affects regulation of heart rate] which results in decreased heart contraction, in Embryo, Nonmammalian, Heart (PMID 38992409)
- bisphenol A affects heart contraction, in Embryo, Nonmammalian, Heart (PMID 31126002)
- [bisphenol A affects regulation of heart rate] which results in decreased heart contraction, in Embryo, Nonmammalian, Heart (PMID 38992409)
- [bisphenol A affects regulation of heart rate] which results in decreased heart contraction, in Heart (PMID 37394128)
- bisphenol A results in decreased heart contraction, in Embryo, Nonmammalian (PMID 36935584)
- bisphenol A affects heart development, in Embryo, Nonmammalian, Heart (PMID 31126002, 36805134)
- epigallocatechin gallate affects the reaction [bisphenol A affects heart development], in Embryo, Nonmammalian, Heart (PMID 31126002)
- bisphenol A affects heart looping, in Embryo, Nonmammalian, Heart (PMID 31126002)
- bisphenol A results in increased histone acetyltransferase activity, in Testis, Cell Nucleus (PMID 30818116)
- bisphenol A results in increased histone H3 acetylation, in Testis (PMID 30818116)
- bisphenol A results in decreased histone H3-K14 acetylation, in Testis, Cells, Cultured (PMID 30818116)
- bisphenol A results in increased histone H3-K14 acetylation, in Testis (PMID 30818116)
- G36 compound inhibits the reaction [bisphenol A results in decreased histone H3-K14 acetylation], in Testis, Cells, Cultured (PMID 30818116)
- bisphenol A results in decreased histone H3-K27 trimethylation, in Testis (PMID 30818116)
- bisphenol A results in increased histone H3-K27 trimethylation, in Embryo, Nonmammalian (PMID 31272786, 37752410)
- [bisphenol A results in increased histone H3-K27 trimethylation] which affects the expression of DNMT1, in Embryo, Nonmammalian (PMID 31272786)
- bisphenol A results in decreased histone H3-K4 trimethylation, in Embryo, Nonmammalian (PMID 31272786)
- [bisphenol A results in decreased histone H3-K4 trimethylation] which affects the expression of AMH, in Embryo, Nonmammalian (PMID 31272786)
- [bisphenol A results in decreased histone H3-K4 trimethylation] which affects the expression of DNMT1, in Embryo, Nonmammalian (PMID 31272786)
- bisphenol A results in decreased histone H3-K9 acetylation, in Spermatozoa (PMID 31349731)
- bisphenol A results in decreased histone H3-K9 acetylation, in Testis, Cells, Cultured (PMID 30818116)
- bisphenol A results in increased histone H3-K9 acetylation, in Embryo, Nonmammalian (PMID 31126002)
- bisphenol A results in increased histone H3-K9 acetylation, in Testis (PMID 30818116)
- epigallocatechin gallate affects the reaction [bisphenol A results in increased histone H3-K9 acetylation], in Embryo, Nonmammalian (PMID 31126002)
- epigallocatechin gallate inhibits the reaction [bisphenol A affects histone H3-K9 acetylation], in Embryo, Nonmammalian (PMID 33672782)
- G36 compound inhibits the reaction [bisphenol A results in decreased histone H3-K9 acetylation], in Testis, Cells, Cultured (PMID 30818116)
- bisphenol A results in increased histone H4-K12 acetylation, in Embryo, Nonmammalian (PMID 31126002)
- bisphenol A results in increased histone H4-K12 acetylation, in Testis (PMID 30818116)
- epigallocatechin gallate affects the reaction [bisphenol A results in increased histone H4-K12 acetylation], in Embryo, Nonmammalian (PMID 31126002)
- [bisphenol A results in increased response to bisphenol A] which affects host-mediated regulation of intestinal microbiota composition, in Embryo, Nonmammalian (PMID 30321396)
- [bisphenol A affects hydrogen peroxide metabolic process] which results in increased abundance of Hydrogen Peroxide, in Ovarian Follicle (PMID 33254711)
- bisphenol A results in increased insulin metabolic process, in Liver (PMID 35598417)
- bisphenol A results in increased inter-male aggressive behavior (PMID 27855330)
- bisphenol A results in decreased lactate dehydrogenase activity, in Testis (PMID 34775058)
- bisphenol A results in increased lactate dehydrogenase activity, in Embryo, Nonmammalian (PMID 36106391)
- bisphenol A affects lactate metabolic process, in Testis (PMID 34775058)
- [bisphenol A affects lactate metabolic process] which results in decreased abundance of Lactic Acid, in Testis (PMID 34775058)
- bisphenol A results in decreased larval behavior, in Embryo, Nonmammalian (PMID 40466997)
- bisphenol A affects larval development, in Skull (PMID 29016128)
- bisphenol A affects larval development, in Heart (PMID 29016128, 35780740)
- bisphenol A affects larval development (PMID 36851052)
- bisphenol A affects larval development, in Tail (PMID 35780740)
- bisphenol A affects larval development, in Yolk Sac (PMID 35780740)
- [bisphenol A affects larval development] which affects response to light stimulus (PMID 36851052)
- [bisphenol A affects larval development] which results in decreased locomotion involved in locomotory behavior (PMID 36851052)
- bisphenol A results in decreased larval development, in Embryo, Nonmammalian (PMID 40466997)
- GDA protein inhibits the reaction [bisphenol A affects larval development] (PMID 36851052)
- GDA protein inhibits the reaction [[bisphenol A affects larval development] which affects response to light stimulus] (PMID 36851052)
- [azo rubin S co-treated with bisphenol A] results in decreased larval locomotory behavior, in Embryo, Nonmammalian (PMID 38992409)
- bisphenol A affects larval locomotory behavior, in Embryo, Nonmammalian (PMID 30906313)
- bisphenol A results in decreased larval locomotory behavior, in Embryo, Nonmammalian (PMID 34679774, 38992409)
- bisphenol A results in decreased L-aspartate:2-oxoglutarate aminotransferase activity, in Testis (PMID 34775058)
- bisphenol A results in increased L-aspartate:2-oxoglutarate aminotransferase activity, in Testis (PMID 34775058)
- bisphenol A results in increased lipid biosynthetic process, in Liver (PMID 27014939)
- bisphenol A results in increased lipid biosynthetic process, in Body Regions (PMID 31352104)
- [bisphenol A results in increased lipid biosynthetic process] which results in decreased abundance of palmidrol, in Liver (PMID 27014939)
- [bisphenol A results in increased lipid biosynthetic process] which results in increased abundance of anandamide, in Liver (PMID 27014939)
- [bisphenol A results in increased lipid biosynthetic process] which results in increased abundance of glyceryl 2-arachidonate, in Liver (PMID 27014939)
- bisphenol A affects lipid catabolic process, in Embryo, Nonmammalian (PMID 34679774)
- [bisphenol A affects lipid catabolic process] which results in increased abundance of Malondialdehyde, in Embryo, Nonmammalian (PMID 34679774)
- bisphenol A results in increased lipid catabolic process, in Liver (PMID 31352104)
- [bisphenol A results in increased lipid catabolic process] which results in increased abundance of Malondialdehyde, in Liver (PMID 31352104)
- bisphenol A results in increased lipid droplet formation, in Liver (PMID 29689525)
- bisphenol A affects lipid metabolic process, in Liver, Cell Line (PMID 33993092)
